MNXR156952: Exchange of Oleoyl Ethanolamide

Reaction: N-(9Z-octadecenoyl) ethanolamine (MNXM107386) [side 1] = N-(9Z-octadecenoyl) ethanolamine (MNXM107386) [side 2]
Mass and charge balanced. Transport between compartments.

The same reaction in each source database:
- BiGG EX_oleth_e (Exchange of Oleoyl Ethanolamide): Oleoyl Ethanolamide [model boundary] = Oleoyl Ethanolamide [extracellular]
